Organism: Homo sapiens

Regulation collected from pathway and interaction resources:
1. WNK1 (Serine/threonine-protein kinase WNK1) inhibits [this gene product] [PhosphoSite, SIGNOR, iPTMnet; PMID 19665974, 24043619, 24393035, 27485015, 27782176]
2. STK39 (STE20/SPS1-related proline-alanine-rich protein kinase) inhibits [this gene product] [HPRD, PhosphoPoint, PhosphoSite, REACH, RLIMS-P, SIGNOR, Sparser, iPTMnet; PMID 12386165, 24043619, 27782176]
3. WNK3 (Serine/threonine-protein kinase WNK3) inhibits [this gene product] [PhosphoSite, SIGNOR, iPTMnet; PMID 24043619, 21613606]
4. OXSR1 (Serine/threonine-protein kinase OSR1) acts on [this gene product] [HPRD, PhosphoPoint; PMID 12386165]
5. AR (Androgen receptor) regulates transcription of [this gene product] [HTRIdb; PMID 20610535]
6. FOXP3 (Forkhead box protein P3) regulates transcription of [this gene product] [HTRIdb; PMID 20554955]
7. Phosphorylation at Ser96 by STK39 [PhosphoSite, REACH, SIGNOR, Sparser; PMID 24043619]; WNK3 [PhosphoSite, SIGNOR; PMID 24043619]
8. Phosphorylation at Thr160 by STK39 [PhosphoSite]
9. Phosphorylation at Thr991 by WNK1 [PhosphoSite, SIGNOR; PMID 19665974]; WNK3 [PhosphoSite, SIGNOR; PMID 24043619]
10. Phosphorylation at Thr1048 by STK39 [PhosphoSite, REACH, RLIMS-P; PMID 27782176]; WNK1 [PhosphoSite, SIGNOR; PMID 19665974]; WNK3 [PhosphoSite, SIGNOR; PMID 24043619]

Intercellular roles and location: cell surface, extracellular, intracellular, plasma membrane, plasma membrane transmembrane, receptor, transmembrane, transporter

Target: SLC12A6
Identifier: Q9UHW9
Protein name: Solute carrier family 12 member 6